Regulated entity: PSMC4
Type: protein
Organism: Homo sapiens
Identifier: P43686
Protein name: 26S proteasome regulatory subunit 6B

Curated causal relations that act on it:
DYRK2 (Dual specificity tyrosine-phosphorylation-regulated kinase 2) destabilizes PSMC4 by phosphorylation at Thr25 (LSVSRPQtGLSFLGP).
  Evidence (PMID 26655835): Through a kinome-wide screen, we have identified dual-specificity tyrosine-regulated kinase 2 (DYRK2) as the primary kinase that phosphorylates Rpt3-Thr25, leading to enhanced substrate translocation and degradation.